TGX-221
Type: synthetic organic

Targets:
- phosphatidylinositol-4,5-bisphosphate 3-kinase catalytic subunit beta [PIK3CB] (inhibitor, inhibition; pIC50 8.3; human; PMID 15834429)
- phosphatidylinositol-4,5-bisphosphate 3-kinase catalytic subunit delta [PIK3CD] (inhibitor, inhibition; pIC50 7.0; human; PMID 15834429)